Reaction: 1,2-Propanediol + N,N-Dimethyl-4-nitrosoaniline <-> Methylglyoxal + 4-(Hydroxylamino)-N,N-dimethylaniline (SABIO-RK)

Rhodococcus erythropolis: NDMA-dependent alcohol dehydrogenase (EC 1.1.99.36).
  N,N-Dimethyl-4-nitrosoaniline + 1,2-Propanediol => Methylglyoxal + 4-(Hydroxylamino)-N,N-dimethylaniline; rate law Allosteric feedback inhibition; pH 10, 20 °C; Vmax/Km(1,2-Propanediol) 1.083 s^-1 g^-1, concentration(N,N-Dimethyl-4-nitrosoaniline) 2.8e-05 M, Vmax 3.833e-05 mol s^-1 g^-1, Km(1,2-Propanediol) 0.035 M, concentration(1,2-Propanediol) 1e-06 to 0.2 M